MNXR182925: Polyvinyl-alcohol:(acceptor) oxidoreductase

Reaction: Cytochrome c3 + PVA = Cytochrome c2 + Oxidized polyvinyl alcohol
Not balanced or not checked.

The same reaction in each source database:
- ModelSEED rxn39379 (Polyvinyl-alcohol:(acceptor) oxidoreductase): Cytochrome c3+ + PVA = H+ + Cytochrome c2+ + Oxidized polyvinyl alcohol
